dTDP-3-amino-2,3,6-trideoxy-C-methyl-D-erythro-hexopyranos-4-ulose (cpd09090) in ModelSEED biochemistry

formula C17H26N3O13P2, charge -1, mass 542.0; SMILES Cc1cn([C@H]2C[C@H](O)[C@@H](COP(=O)([O-])OP(=O)([O-])O[C@@H]3C[C@](C)([NH3+])C(=O)[C@@H](C)O3)O2)c(=O)[nH]c1=O; InChIKey LXNLHPYBLNFMEH-XXXNSVIPSA-M

Synonyms: dTDP-(2R,4S,6S)-4-amino-2,4-dimethyloxan-3-one; dTDP-2,3,6-trideoxy-3-C-methyl-3-amino-4-dehydro-alpha-D-glucose; dTDP-3-amino-2,3,6-trideoxy-3-C-methyl-D-erythro-hexopyranos-4-ulose

KEGG C12319; MetaCyc CPD-16424

Formed in:
- S-Adenosyl-L-methionine + dTDP-3-amino-2,3,6-trideoxy-D-threo-hexopyranos-4-ulose <=> S-Adenosyl-homocysteine + H+ + dTDP-3-amino-2,3,6-trideoxy-C-methyl-D-erythro-hexopyranos-4-ulose (rxn04476)
Consumed in:
- dTDP-3-amino-2,3,6-trideoxy-C-methyl-D-erythro-hexopyranos-4-ulose <=> dTDP-L-4-oxovancosamine (rxn04477)